(-)-cis-isopulegone biosynthetic gene cluster from Schizonepeta tenuifolia  (MIBiG BGC0003138)

Organism: Schizonepeta tenuifolia  (NCBI taxon 2849020)
Biosynthetic class: terpene, Monoterpene (precursor GPP; synthases OP022342, OP022343)
Locus: CM055960, positions 88188455-88301832. Evidence linking the locus to the compound: Heterologous expression [doi:10.1016/j.molp.2023.01.004]
Annotation: completeness complete, quality high, entry retired (validation failed).

Compounds
- (-)-cis-isopulegone: also called (2S,5S)-5-methyl-2-prop-1-en-2-ylcyclohexan-1-one; C10H16O, 152.2300 Da; class Monoterpenoid; SMILES C[C@H]1CC[C@H](C(=O)C1)C(=C)C; structure evidence: Mass spectrometry [doi:10.1016/j.molp.2023.01.004]; database ids pubchem:44163790

This is a bipartite BGC with highly similar (>98% identity) or fully identical enzymes asymmetrically duplicated, inverted and separated by ~260 kb. The locus coordinates here span only the right, complete sub-BGC which encodes also for ISPD1 enzyme needed for complete pathway. 

Enzyme order: StLS1|StLS2 -> StL3OHv1|StL3OHv2 -> StISPD1 -> StOYE1v1|StOYE1v2|StOYE1v3 => (-)-cis-isopulegone (C[C@H]1CC[C@H](C(=O)C1)C(=C)C); (+)-isopiperitenone (CC1=CC(=O)[C@@H](CC1)C(=C)C); (+)-cis-isopiperitenol (CC1=C[C@@H]([C@@H](CC1)C(=C)C)O); (+)-limonene (CC1=CC[C@@H](CC1)C(=C)C) [doi:10.1016/j.molp.2023.01.004]

References: doi:10.1016/j.molp.2023.01.004